# dGDP
KEGG compound C00361
Also called: 2'-Deoxyguanosine 5'-diphosphate

Properties:
* Formula: C10H15N5O10P2
* Exact mass: 427.0294
* Mol weight: 427.20

Reactions:
* ATP + dGDP <=> ADP + dGTP (R01857, EC 2.7.4.6)
* dGTP + Pyruvate <=> dGDP + Phosphoenolpyruvate (R01858, EC 2.7.1.40)
* dGDP + Thioredoxin disulfide + H2O <=> GDP + Thioredoxin (R02019, EC 1.17.4.1)
* ATP + dGMP <=> ADP + dGDP (R02090, EC 2.7.4.12, 2.7.4.8)

Pathways:
* Purine metabolism (map00230)
* Metabolic pathways (map01100)
* Nucleotide metabolism (map01232)

Modules:
* Deoxyribonucleotide biosynthesis, ADP/GDP/CDP/UDP => dATP/dGTP/dCTP/dUTP (M00053)

Classification:
* Compounds with biological roles > Nucleic acids > Nucleotides > Deoxyribonucleotides

Cross-references:
* PubChem: 3652
* ChEBI: 28862
* PDB-CCD: DGI[PDBj]
* J-GLOBAL: J366.498H
